Functional roles, each with the reactions it catalyses.

2-C-methyl-D-erythritol 4-phosphate cytidylyltransferase (EC 2.7.7.60)
  CTP + H+ + 2-C-methyl-D-erythritol4-phosphate <=> PPi + 4--cytidine5-diphospho-2-C-methyl-D-erythritol (rxn03907)
4-diphosphocytidyl-2-C-methyl-D-erythritol kinase (EC 2.7.1.148)
  ATP + 4--cytidine5-diphospho-2-C-methyl-D-erythritol <=> ADP + H+ + 2-phospho-4--cytidine5-diphospho-2-C-methyl-D-erythritol (rxn03908)
1-deoxy-D-xylulose 5-phosphate synthase (EC 2.2.1.7)
  Pyruvate + H+ + Glyceraldehyde3-phosphate <=> CO2 + 1-deoxy-D-xylulose5-phosphate (rxn03909)
1-deoxy-D-xylulose 5-phosphate reductoisomerase (EC 1.1.1.267)
  NADP + 2-C-methyl-D-erythritol4-phosphate <=> NADPH + H+ + 1-deoxy-D-xylulose5-phosphate (rxn03958)
2-C-methyl-D-erythritol 2,4-cyclodiphosphate synthase (EC 4.6.1.12)
  CMP + 2-C-methyl-D-erythritol2-4-cyclodiphosphate => 2-phospho-4--cytidine5-diphospho-2-C-methyl-D-erythritol (rxn03910)
1-hydroxy-2-methyl-2-(E)-butenyl 4-diphosphate synthase (EC 1.17.7.1)
  NADH + 2-C-methyl-D-erythritol2-4-cyclodiphosphate => H2O + NAD + 1-Hydroxy-2-methyl-2-butenyl 4-diphosphate (rxn05293)
4-hydroxy-3-methylbut-2-enyl diphosphate reductase (EC 1.17.1.2)
  NADPH + H+ + 1-Hydroxy-2-methyl-2-butenyl 4-diphosphate => H2O + NADP + Isopentenyldiphosphate (rxn04113)
  NADPH + H+ + 1-Hydroxy-2-methyl-2-butenyl 4-diphosphate => H2O + NADP + DMAPP (rxn04996)
  NADH + H+ + 1-Hydroxy-2-methyl-2-butenyl 4-diphosphate => H2O + NAD + DMAPP (rxn08352)
  NADH + H+ + 1-Hydroxy-2-methyl-2-butenyl 4-diphosphate => H2O + NAD + Isopentenyldiphosphate (rxn08756)

These steps belong to the SEED subsystem Nonmevalonate Branch of Isoprenoid Biosynthesis.
Class: Fatty Acids, Lipids, and Isoprenoids > Isoprenoids